Pathway figure: Role of exosomes derived from epithelial and endothelial cells in sepsis
Paper: Exosome: The Regulator of the Immune System in Sepsis. Peng Qiu, et al. Front Pharmacol. 2021;12:671164. PMC8113812, F5
Text mining of the figure suggests these Homo sapiens genes: TNF, CD4, IRAK1, ROCK1, TRAF6, PTEN, IL1B

Caption: Role of exosomes derived from epithelial and endothelial cells in sepsis. Epithelium-derived exosomes promote activation, proliferation, migration, infiltration and M1 polarization of macrophages through multiple miRNAs-mediated NF-κB activation, PTEN inhibition and caspase3-mediated ROCK1 activation. However, salidroside can induce epithelial exosomes releasing miR-146a, which inhibit TLR4/IRAK1/TRAF6/NF-κB signaling pathway. Exosomal PGE2 of IEC inhibit T cells through cAMP/PKA-dependent pathway①, and decrease pro-inflammatory cytokines release via autocrine and paracrine. Exosomal HSPA12b of endothelium reduce pro-inflammatory cytokines release and adhesion of macrophages by Inhibiting NF-κB② and activating PI3K/Akt③signaling separately. Endothelial exosomes can induce a M2-like phenotype in monocyte through Inhibiting TLR/IRAK4/TAK1/NF-κB④signaling pathway and promote DC maturation and T cell activation.
